Treh (MGI:MGI:1926230)
Organism: Mus musculus
Type: Gene Ontology causal activity model

Other statements:
- Treh (located in brush border) [author statement supported by traceable reference: PMID 12150962]